A compound

[Properties]
* Formula: C15H12O6
* Exact mass: 288.0634
* Mol weight: 288.25

[Reactions]
* 6,7,4'-Trihydroxyflavanone + Oxygen + [Reduced NADPH---hemoprotein reductase] <=> this compound + H2O + [Oxidized NADPH---hemoprotein reductase] (R07715, EC 1.14.14.87)
* this compound <=> 4',6,7-Trihydroxyisoflavone (R07716)

[Pathways]
* Isoflavonoid biosynthesis (map00943)
* Biosynthesis of secondary metabolites (map01110)

[Classification]
* Lipids > PK  Polyketides > PK12 Flavonoids > PK1205 Isoflavonoids
* Phytochemical compounds > Flavonoids > Isoflavonoids > Isoflavanones

This compound is 2,6,7,4'-Tetrahydroxyisoflavanone.
KEGG compound C16233

[Cross-references]
* PubChem: 47205541
* ChEBI: 80397
* NIKKAJI: J2.799.169F
